Operon: accA
Organism: Escherichia coli K-12 MG1655
Source: RegulonDB 14.5
Location: 208621-209580, forward strand
Promoter sequences: the transcription start is the capital letter

Genes in order:
1. accA (b0185): acetyl-CoA carboxyltransferase subunit α

Transcription units:
- accA, from promoter accAp2, start -295 from accA, sequence acttatcgtcagcggacaggtcagctttgatgacttcagcggtgggcttaaaatgaccgcTcgcgaagtgatggatattga; activated by FadR. Strong evidence, PMID 7678242.
- accA, from promoter accAp1 (sigma70), start -210 from accA, sequence gcccgggaaaaatatgctcgcgggcttgctatctcgctgacggacaggcaaattgatgacCagcttttaaaccgactccgt; repressed by acetyl-CoA carboxyltransferase. Strong evidence, PMID 7678242, 25802297.
